Organism: Homo sapiens
Source: Lambert2018, binding domain

Members (757):
AEBP2, AKAP8, AKAP8L, ANKZF1, ATMIN, BCL11A, BCL11B, BCL6, BCL6B, BNC1, BNC2, CASZ1, CBLL2, CCDC17, CHAMP1, CPXCR1, CTCF, CTCFL, DPF1, DPF3, DZIP1, E4F1, EEA1, EGR1, EGR2, EGR3, EGR4, FAM170A, FEZF1, FEZF2, FIZ1, GFI1, GFI1B, GLI1, GLI2, GLI3, GLI4, GLIS1, GLIS2, GLIS3, GTF3A, GZF1, HIC1, HIC2, HINFP, HIVEP1, HIVEP2, HIVEP3, IKZF1, IKZF2
IKZF3, IKZF4, IKZF5, INSM1, INSM2, JAZF1, KAT7, KCMF1, KIN, KLF1, KLF10, KLF11, KLF12, KLF13, KLF14, KLF15, KLF16, KLF17, KLF2, KLF3, KLF4, KLF5, KLF6, KLF7, KLF8, KLF9, L3MBTL1, L3MBTL3, L3MBTL4, MAZ, MECOM, MTF1, MYNN, MYT1, MYT1L, MZF1, NUFIP1, OSR1, OSR2, OVOL1, OVOL2, OVOL3, PEG3, PLAG1, PLAGL1, PLAGL2, PRDM1, PRDM10, PRDM12, PRDM13
PRDM14, PRDM15, PRDM16, PRDM2, PRDM4, PRDM5, PRDM6, PRDM8, PRDM9, PRMT3, RBAK, RBSN, REPIN1, REST, RLF, RREB1, SALL1, SALL2, SALL3, SALL4, SCRT1, SCRT2, SLC2A4RG, SNAI1, SNAI2, SNAI3, SP1, SP2, SP3, SP4, SP5, SP6, SP7, SP8, SP9, ST18, TRAFD1, TSHZ1, TSHZ2, TSHZ3, VEZF1, WIZ, WT1, YY1, YY2, ZBTB1, ZBTB10, ZBTB11, ZBTB12, ZBTB14
ZBTB16, ZBTB17, ZBTB18, ZBTB2, ZBTB20, ZBTB21, ZBTB22, ZBTB25, ZBTB26, ZBTB3, ZBTB32, ZBTB33, ZBTB34, ZBTB37, ZBTB38, ZBTB39, ZBTB4, ZBTB40, ZBTB41, ZBTB42, ZBTB43, ZBTB44, ZBTB45, ZBTB46, ZBTB47, ZBTB48, ZBTB49, ZBTB5, ZBTB6, ZBTB7A, ZBTB7B, ZBTB7C, ZBTB8A, ZBTB8B, ZBTB9, ZFAT, ZFP1, ZFP14, ZFP2, ZFP28, ZFP3, ZFP30, ZFP37, ZFP41, ZFP42, ZFP57, ZFP62, ZFP64, ZFP69, ZFP69B
ZFP82, ZFP90, ZFP91, ZFP92, ZFPL1, ZFPM1, ZFPM2, ZFR, ZFR2, ZFX, ZFY, ZIC1, ZIC2, ZIC3, ZIC4, ZIC5, ZIK1, ZIM2, ZIM3, ZKSCAN1, ZKSCAN2, ZKSCAN3, ZKSCAN4, ZKSCAN5, ZKSCAN7, ZKSCAN8, ZMAT1, ZMAT3, ZMAT4, ZNF10, ZNF100, ZNF101, ZNF106, ZNF107, ZNF112, ZNF114, ZNF117, ZNF12, ZNF121, ZNF124, ZNF131, ZNF132, ZNF133, ZNF134, ZNF135, ZNF136, ZNF138, ZNF14, ZNF140, ZNF141
ZNF142, ZNF143, ZNF146, ZNF148, ZNF154, ZNF155, ZNF157, ZNF16, ZNF160, ZNF165, ZNF169, ZNF17, ZNF174, ZNF175, ZNF177, ZNF18, ZNF180, ZNF181, ZNF182, ZNF184, ZNF189, ZNF19, ZNF195, ZNF197, ZNF2, ZNF20, ZNF200, ZNF202, ZNF205, ZNF207, ZNF208, ZNF211, ZNF212, ZNF213, ZNF214, ZNF215, ZNF217, ZNF219, ZNF22, ZNF221, ZNF222, ZNF223, ZNF224, ZNF225, ZNF226, ZNF227, ZNF229, ZNF23, ZNF230, ZNF232
ZNF233, ZNF234, ZNF235, ZNF236, ZNF239, ZNF24, ZNF248, ZNF25, ZNF250, ZNF251, ZNF253, ZNF254, ZNF256, ZNF257, ZNF26, ZNF260, ZNF263, ZNF264, ZNF266, ZNF267, ZNF268, ZNF273, ZNF274, ZNF275, ZNF276, ZNF28, ZNF280A, ZNF280B, ZNF280C, ZNF280D, ZNF281, ZNF282, ZNF283, ZNF284, ZNF285, ZNF286A, ZNF286B, ZNF287, ZNF292, ZNF296, ZNF3, ZNF30, ZNF300, ZNF302, ZNF304, ZNF311, ZNF316, ZNF317, ZNF318, ZNF319
ZNF32, ZNF320, ZNF322, ZNF324, ZNF324B, ZNF326, ZNF329, ZNF331, ZNF333, ZNF334, ZNF335, ZNF337, ZNF33A, ZNF33B, ZNF34, ZNF341, ZNF343, ZNF345, ZNF346, ZNF347, ZNF35, ZNF350, ZNF354A, ZNF354B, ZNF354C, ZNF355P, ZNF358, ZNF362, ZNF365, ZNF366, ZNF367, ZNF37A, ZNF382, ZNF383, ZNF384, ZNF385A, ZNF385B, ZNF385C, ZNF385D, ZNF391, ZNF394, ZNF395, ZNF396, ZNF397, ZNF398, ZNF404, ZNF407, ZNF408, ZNF41, ZNF410
ZNF414, ZNF415, ZNF416, ZNF417, ZNF418, ZNF419, ZNF420, ZNF423, ZNF425, ZNF426, ZNF428, ZNF429, ZNF43, ZNF430, ZNF431, ZNF432, ZNF433, ZNF436, ZNF438, ZNF439, ZNF44, ZNF440, ZNF441, ZNF442, ZNF443, ZNF444, ZNF445, ZNF446, ZNF449, ZNF45, ZNF451, ZNF454, ZNF460, ZNF461, ZNF462, ZNF467, ZNF468, ZNF469, ZNF470, ZNF471, ZNF473, ZNF474, ZNF479, ZNF48, ZNF480, ZNF483, ZNF484, ZNF485, ZNF486, ZNF487
ZNF488, ZNF490, ZNF491, ZNF492, ZNF493, ZNF496, ZNF497, ZNF500, ZNF501, ZNF502, ZNF503, ZNF506, ZNF507, ZNF510, ZNF511, ZNF512B, ZNF513, ZNF514, ZNF516, ZNF517, ZNF518A, ZNF518B, ZNF519, ZNF521, ZNF525, ZNF526, ZNF527, ZNF528, ZNF529, ZNF530, ZNF532, ZNF534, ZNF536, ZNF540, ZNF542P, ZNF543, ZNF544, ZNF546, ZNF547, ZNF548, ZNF549, ZNF550, ZNF551, ZNF552, ZNF554, ZNF555, ZNF556, ZNF557, ZNF558, ZNF559
ZNF560, ZNF561, ZNF562, ZNF563, ZNF564, ZNF565, ZNF566, ZNF567, ZNF568, ZNF569, ZNF57, ZNF570, ZNF571, ZNF572, ZNF573, ZNF574, ZNF575, ZNF576, ZNF577, ZNF578, ZNF579, ZNF580, ZNF581, ZNF582, ZNF583, ZNF584, ZNF585A, ZNF585B, ZNF586, ZNF587, ZNF587B, ZNF589, ZNF592, ZNF593, ZNF594, ZNF595, ZNF596, ZNF597, ZNF598, ZNF599, ZNF600, ZNF605, ZNF606, ZNF607, ZNF608, ZNF609, ZNF610, ZNF611, ZNF613, ZNF614
ZNF615, ZNF616, ZNF618, ZNF619, ZNF620, ZNF621, ZNF622, ZNF623, ZNF624, ZNF625, ZNF626, ZNF627, ZNF628, ZNF629, ZNF630, ZNF639, ZNF641, ZNF644, ZNF646, ZNF648, ZNF649, ZNF652, ZNF654, ZNF655, ZNF658, ZNF66, ZNF660, ZNF662, ZNF664, ZNF665, ZNF667, ZNF668, ZNF669, ZNF670, ZNF671, ZNF672, ZNF674, ZNF675, ZNF676, ZNF677, ZNF678, ZNF679, ZNF680, ZNF681, ZNF682, ZNF683, ZNF684, ZNF687, ZNF688, ZNF689
ZNF69, ZNF691, ZNF692, ZNF695, ZNF696, ZNF697, ZNF699, ZNF7, ZNF70, ZNF700, ZNF701, ZNF703, ZNF704, ZNF705A, ZNF705B, ZNF705D, ZNF705EP, ZNF705G, ZNF706, ZNF707, ZNF708, ZNF709, ZNF71, ZNF710, ZNF711, ZNF713, ZNF714, ZNF716, ZNF717, ZNF718, ZNF721, ZNF724, ZNF726, ZNF727, ZNF728, ZNF729, ZNF730, ZNF732, ZNF735, ZNF736, ZNF737, ZNF738, ZNF74, ZNF740, ZNF746, ZNF747, ZNF749, ZNF750, ZNF75A, ZNF75D
ZNF76, ZNF761, ZNF763, ZNF764, ZNF765, ZNF766, ZNF768, ZNF77, ZNF770, ZNF771, ZNF772, ZNF773, ZNF774, ZNF775, ZNF776, ZNF777, ZNF778, ZNF780A, ZNF780B, ZNF781, ZNF782, ZNF783, ZNF784, ZNF785, ZNF786, ZNF787, ZNF788P, ZNF789, ZNF79, ZNF790, ZNF791, ZNF792, ZNF793, ZNF799, ZNF8, ZNF80, ZNF800, ZNF804A, ZNF804B, ZNF805, ZNF808, ZNF81, ZNF813, ZNF814, ZNF816, ZNF821, ZNF823, ZNF827, ZNF829, ZNF83
ZNF830, ZNF831, ZNF835, ZNF836, ZNF837, ZNF839, ZNF84, ZNF841, ZNF843, ZNF844, ZNF845, ZNF846, ZNF85, ZNF850, ZNF852, ZNF853, ZNF860, ZNF865, ZNF875, ZNF878, ZNF879, ZNF880, ZNF883, ZNF888, ZNF891, ZNF90, ZNF91, ZNF92, ZNF93, ZNF98, ZNF99, ZSCAN1, ZSCAN10, ZSCAN12, ZSCAN16, ZSCAN18, ZSCAN2, ZSCAN20, ZSCAN21, ZSCAN22, ZSCAN23, ZSCAN25, ZSCAN26, ZSCAN29, ZSCAN30, ZSCAN31, ZSCAN32, ZSCAN4, ZSCAN5A, ZSCAN5B
ZSCAN5C, ZSCAN5DP, ZSCAN9, ZUP1, ZXDA, ZXDB, ZXDC

Category: C2H2 ZF